MNXR99135: Fatty-acyl-CoA hydrolase (18:1(9Z))

Reaction: (9Z)-octadecenoate + CoA = (9Z)-octadecenoyl-coa + H2O
Not balanced or not checked.
Compounds:
- (9Z)-octadecenoate (MNXM1364393; chebi:30823), C18H33O2, charge -1, SMILES CCCCCCCC/C=C\CCCCCCCC(=O)[O-]
- CoA (MNXM727276; chebi:57287), C21H32N7O16P3S, charge -4, SMILES CC(C)(COP(=O)([O-])OP(=O)([O-])OC[C@H]1O[C@@H](N2C=NC3=C2N=CN=C3N)[C@H](O)[C@@H]1OP(=O)([O-])[O-])[C@@H](O)C(=O)NCCC(=O)NCCS
- (9Z)-octadecenoyl-coa (MNXM728573; biggM:ocdce9coa)
- H2O (WATER; mnx:WATER), H2O, charge 0, SMILES [H]O[H]

The same reaction in each source database:
- BiGG FACOAE1819Z (Fatty-acyl-CoA hydrolase (18:1(9Z))): Coenzyme A + H+ + Octadecenoate (18:1(9Z)) = H2O H2O + (9Z)-octadecenoyl-coa
